A compound

[Properties]
* Formula: C20H26N2O2
* Exact mass: 326.1994
* Mol weight: 326.43

[Classification]
* Phytochemical compounds > Alkaloids > Alkaloids derived from tryptophan and anthranilic acid > Quinoline alkaloids

Name of this compound: Hydroquinidine
KEGG compound C10696

[Comment]
* Same as: D08048

[Cross-references]
* CAS: 1435-55-8
* PubChem: 12879
* KNApSAcK: C00002173
* NIKKAJI: J7.488H
